MIBiG BGC0000432: streptothricin F, streptothricin E, streptothricin D, streptothricin C

Organism: Streptomyces rochei NBRC 12908 (NCBI taxon 1928)
Biosynthetic class: NRPS, Type I
Locus: AB684619.1, positions 1-34051. Evidence linking the locus to the compound: Heterologous expression
Annotation: completeness unknown, quality questionable.

Compounds
- streptothricin F: also called nourseothricin F, racemomycin F, yazumycin F; SMILES NCCC[C@H](N)CC(=O)N[C@@H]1[C@H](O)[C@@H](OC(N)=O)[C@@H](CO)O[C@H]1\N=C1\N[C@H]2[C@H](N1)C(=O)NC[C@H]2O; bioactivity: antibacterial at 2.0 micromolar, antibacterial
- streptothricin E: also called nourseothricin E, yazumycin E, racemomycin E; SMILES NCCC[C@H](N)CC(=O)NCCC[C@H](N)CC(=O)N[C@@H]1[C@H](O)[C@@H](OC(N)=O)[C@@H](CO)O[C@H]1\N=C1\N[C@H]2[C@H](N1)C(=O)NC[C@H]2O; bioactivity: antibacterial
- streptothricin D: also called nourseothricin D, yazumycin D, racemomycin D; SMILES NCCC[C@H](N)CC(=O)NCCC[C@H](N)CC(=O)NCCC[C@H](N)CC(=O)N[C@@H]1[C@H](O)[C@@H](OC(N)=O)[C@@H](CO)O[C@H]1\N=C1\N[C@H]2[C@H](N1)C(=O)NC[C@H]2O; bioactivity: antibacterial at 0.5 micromolar, antibacterial
- streptothricin C: also called yazumycin C, nourseothricin C, racemomycin C; SMILES NCCC[C@H](N)CC(=O)NCCC[C@H](N)CC(=O)NCCC[C@H](N)CC(=O)NCCC[C@H](N)CC(=O)N[C@@H]1[C@H](O)[C@@H](OC(N)=O)[C@@H](CO)O[C@H]1\N=C1\N[C@H]2[C@H](N1)C(=O)NC[C@H]2O; bioactivity: toxic, antibacterial

Genes, in cluster order
- BAL15714.1 (189 aa, + strand): streptothricin acetyltransferase
- BAL15715.1 (259 aa, - strand): hypothetical protein
- BAL15716.1 (276 aa, - strand): hydrolase. predicted role: biosynthetic, additional; domains Abhydrolase_6
- BAL15717.1 (368 aa, - strand): macrolide phosphotransferase. predicted role: biosynthetic, additional; domains APH
- BAL15718.1 (505 aa, - strand): NRPS. predicted role: biosynthetic, additional; domain order AMP-binding
- BAL15719.1 (582 aa, + strand): peptidase
- BAL15720.1 (359 aa, - strand): glycosyl transferase. predicted role: biosynthetic, additional; domains Glycos_transf_2
- BAL15721.1 (410 aa, - strand): carbamoyl-phosphate synthetase. predicted role: biosynthetic, additional; domains Dala_Dala_lig_C
- BAL15722.1 (234 aa, - strand): hypothetical protein. predicted role: biosynthetic, additional; domains PIG-L
- BAL15723.1 (676 aa, - strand): oxidoreductase. predicted role: biosynthetic, additional; domain order NAD_binding_4
- BAL15724.1 (247 aa, - strand): acyltransferase
- BAL15725.1 (344 aa, - strand): L-arginine beta-hydroxylase. predicted role: biosynthetic, additional; domains TauD
- BAL15726.1 (662 aa, - strand): NRPS. predicted role: biosynthetic; domain order AMP-binding - PCP
- BAL15727.1 (386 aa, - strand): aminotransferase. predicted role: biosynthetic, additional; domain order Aminotran_1_2
- BAL15728.1 (474 aa, - strand): L-lysine 2,3-aminotransferase
- BAL15729.1 (325 aa, + strand): regulatory protein
- BAL15730.1 (577 aa, + strand): carbamoyl transferase. predicted role: biosynthetic, additional; domains Carbam_trans_N
- BAL15731.1 (607 aa, + strand): NRPS. predicted role: biosynthetic, additional; domain order PP-binding - Epimerization
- BAL15732.1 (559 aa, + strand): NRPS. predicted role: biosynthetic, additional; domain order AMP-binding
- BAL15733.1 (564 aa, + strand): ABC transporter. predicted role: transport
- BAL15734.1 (644 aa, + strand): ABC transporter. predicted role: transport
- BAL15735.1 (242 aa, + strand): Tyr/Ser phosphatase
- BAL15736.1 (137 aa, + strand): transposase. predicted role: other
- BAL15737.1 (118 aa, + strand): transposase. predicted role: other

Assembly line
Modules named Unk have no recorded position, so they may be out of order or listed twice.
Module Unk01 on BAL15718.1 (NRPS type1): adenylation selecting beta-lysine [ATP-PPi exchange assay; Structure-based inference; Sequence-based prediction]
Module Unk02 on BAL15732.1 (NRPS type1): adenylation selecting beta-lysine [ATP-PPi exchange assay; Structure-based inference; Sequence-based prediction]

References: PMID 22820420, doi:10.1038/nchembio.1040